6-Hydroxyhexanoate (cpd03641) in ModelSEED biochemistry

formula C6H11O3, charge -1, mass 131.0; SMILES O=C([O-])CCCCCO; InChIKey IWHLYPDWHHPVAA-UHFFFAOYSA-M

Synonyms: 5-hydroxypentanecarboxylate; 6-Hydroxyhexanoic acid

KEGG C06103; MetaCyc CPD-102; ChEBI 32383

Formed in:
- H2O + 2-Oxepanone => H+ + 6-Hydroxyhexanoate (rxn02663, EC 3.1.1.-, 3.1.1.17)
- NADH + PACT => NAD + 6-Hydroxyhexanoate (rxn03348)
Consumed in:
- NADP + 6-Hydroxyhexanoate <=> NADPH + H+ + 6-Oxohexanoate (rxn03546, EC 1.1.1.2)
- NAD + 6-Hydroxyhexanoate <=> NADH + H+ + 6-Oxohexanoate (rxn03595, EC 1.1.1.258)